Pathway: selenocysteinyl-tRNA(Sec) biosynthesis
Organism: Hydrogenobaculum sp. (strain Y04AAS1)

Class: Aminoacyl-tRNA biosynthesis

Sub-pathway: L-seryl-tRNA(Sec) from L-serine and tRNA(Sec)
Step 1 of 1: Serine--tRNA ligase, gene serS (HY04AAS1_0372), UniProt B4U7F1, EC 6.1.1.11
  tRNA(Ser) + L-serine + ATP = L-seryl-tRNA(Ser) + AMP + diphosphate + H(+) [RHEA:12292]
  tRNA(Sec) + L-serine + ATP = L-seryl-tRNA(Sec) + AMP + diphosphate + H(+) [RHEA:42580]
  Location: Cytoplasm
  Function: Catalyzes the attachment of serine to tRNA(Ser). Is also able to aminoacylate tRNA(Sec) with serine, to form the misacylated tRNA L-seryl-tRNA(Sec), which will be further converted into selenocysteinyl-tRNA(Sec).
  Evidence for the pathway: by sequence model
